# hsa-miR-6776-3p

Organism: Homo sapiens
Source: miRTarBase
Content: experimentally tested microRNA to target interactions; genes are those of the organism named

Weak evidence from HITS-CLIP, PMID 19536157 (7):
ANKRD46, ASCC1, METTL21A, NAA15, RPL10A, TM4SF19, TMTC1

Weak evidence from HITS-CLIP, PMID 23313552 (4):
SRCAP, SERINC3, KIAA0040, CIAO2A

Weak evidence from HITS-CLIP, PMID 23824327 (13):
ACAP2, ARIH1, ARL4C, DSE, DYNC1LI1, ELK4, KCNK5, LARP4B, NHLRC2, PBX2P1, POTED, POU2F1, SLC30A1

Weak evidence from HITS-CLIP, PMID 24906430 (1):
KCNB1

Weak evidence from HITS-CLIP, PMID 27418678 (2):
- AAK1 (AP2 associated kinase 1)
- TMEM79 (transmembrane protein 79)

Weak evidence from HITS-CLIP, PMID 28735896 (1):
PATZ1

Weak evidence from PAR-CLIP, PMID 20371350 (6):
C3orf62, HIPK3, KLHL15, QKI, SPRED2, ZNF460

Weak evidence from PAR-CLIP, PMID 21572407 (2):
- ARF1 (ARF GTPase 1)
- SIK1 (salt inducible kinase 1)

Weak evidence from PAR-CLIP, PMID 22012620 (6):
- ADARB2 (adenosine deaminase RNA specific B2 (inactive))
- HOXD9 (homeobox D9)
- PLEKHM2 (pleckstrin homology and RUN domain containing M2)
- RABGAP1 (RAB GTPase activating protein 1)
- TBC1D22B (TBC1 domain family member 22B)
- TERT (telomerase reverse transcriptase)

Weak evidence from PAR-CLIP, PMID 22291592 (2):
- PCGF6 (polycomb group ring finger 6)
- SHISAL1 (shisa like 1)

Weak evidence from PAR-CLIP, PMID 23446348 (11):
ZNF354B, PTP4A2, GPR155, MORF4L1, PER1, SRSF1, RAB11FIP5, ZNF865, CTC1, TLK2, MCTS1

Weak evidence from PAR-CLIP, PMID 23592263 (5):
DDX3X H2AC12 LINC00598 MORF4L2 NKAPD1

Weak evidence from PAR-CLIP, PMID 23708386 (1):
SLC1A2

Weak evidence from PAR-CLIP, PMID 27292025 (2):
RETSAT, SLC24A4
